Organism: Saccharomyces cerevisiae S288C
Source: YHTP2008, clusters from affinity purification and mass spectrometry

Subunits:
CAM1
EFB1
HSP104
TEF2
TEF4
YEF3

Related known complex: eEF1 complex

Complex: High-throughput cluster 77